# yhfXW-php-yhfUTS

Organism: Escherichia coli K-12 MG1655
Source: RegulonDB 14.5
Location: 3504935-3510976, reverse strand
Promoter sequences: the transcription start is the capital letter

Genes in order:
1. yhfX (b3381): putative PLP-binding protein YhfX
2. yhfW (b3380): putative mutase YhfW
3. php (b3379): putative hydrolase
4. yhfU (b3378): DUF2620 domain-containing protein YhfU
5. yhfT (b3377): uncharacterized protein YhfT
6. yhfS (b3376): putative aminotransferase YhfS

Transcription units:
- yhfX, yhfW, php, yhfU, yhfT, yhfS; repressed by Cra. Weak evidence.
